Organism: Homo sapiens
EC: 6.3.4.13; 6.3.3.1; 2.1.2.2

## Reactions catalysed
Adenosine triphosphate + 5-Phosphoribosylamine + Glycine => Adenosine diphosphate + Phosphate + Glycineamideribotide
Adenosine triphosphate + Phosphoribosylformylglycineamidine => Adenosine diphosphate + Phosphate + 5-Aminoimidazole ribonucleotide
10-Formyltetrahydrofolate + Glycineamideribotide => Tetrahydrofolic acid + 5'-Phosphoribosyl-N-formylglycinamide

Enzyme or complex: Trifunctional purine biosynthetic protein adenosine-3 (GART, UniProt P22102)